Pathway figure: ENAH-mediated OSCC progression
Paper: Upregulation of ENAH by a PI3K/AKT/β-catenin cascade promotes oral cancer cell migration and growth via an ITGB5/Src axis. Xiu-Ya Chan, et al. Cell Mol Biol Lett. 2024;29(NA). PMC11545229, F8
Candidate Homo sapiens genes, from OCR of the figure and alias matching: EGF, EGFR, SRC, GSK3B, APC, ENAH, CTNNB1, TF, ITGB5

Caption: Schematic representation of ENAH-mediated OSCC progression. The EGFR signaling pathway plays a pivotal role in OSCC progression, inducing the activation of PI3K/AKT. Activated PI3K/AKT leads to the inactivation of GSK3β by phosphorylating its Ser 9. Inactivation of GSK3β results in β-catenin accumulation, which subsequently upregulates ENAH expression. Functionally, the elevated expression of ENAH enhances ITGB5 upregulation, leading to cell proliferation and migration, probably by modulating Src phosphorylation
